MNXR180039: all-trans-nonaprenyl-diphosphate:homogentisate nonaprenyltransferase (decarboxylating)

Reaction: diphosphate + 2-methyl-6-(all-trans-nonaprenyl)benzene-1,4-diol + CO2 = homogentisate + ADP + all-trans-nonaprenyl diphosphate
Not balanced or not checked.
Compounds:
- diphosphate (MNXM11; chebi:33019), HO7P2, charge -3, SMILES [H]OP(=O)([O-])OP(=O)([O-])[O-]
- 2-methyl-6-(all-trans-nonaprenyl)benzene-1,4-diol (MNXM1370220; chebi:75402), C52H80O2, charge 0, SMILES CC(C)=CCC/C(C)=C/CC/C(C)=C/CC/C(C)=C/CC/C(C)=C/CC/C(C)=C/CC/C(C)=C/CC/C(C)=C/CC/C(C)=C/CC1=CC(O)=CC(C)=C1O
- CO2 (MNXM13; chebi:16526), CO2, charge 0, SMILES O=C=O
- homogentisate (MNXM345; chebi:16169), C8H7O4, charge -1, SMILES O=C([O-])CC1=CC(O)=CC=C1O
- ADP (MNXM40333; chebi:456216), C10H12N5O10P2, charge -3, SMILES NC1=NC=NC2=C1N=CN2[C@@H]1O[C@H](COP(=O)([O-])OP(=O)([O-])[O-])[C@@H](O)[C@H]1O
- all-trans-nonaprenyl diphosphate (MNXM741170; chebi:58391), C45H73O7P2, charge -3, SMILES CC(C)=CCC/C(C)=C/CC/C(C)=C/CC/C(C)=C/CC/C(C)=C/CC/C(C)=C/CC/C(C)=C/CC/C(C)=C/CC/C(C)=C/COP(=O)([O-])OP(=O)([O-])[O-]
EC numbers: 2.5.1.-

The same reaction in each source database:
- ModelSEED rxn31734 (all-trans-nonaprenyl-diphosphate:homogentisate nonaprenyltransferase (decarboxylating); R08782_c): ADP + Homogentisate + Solanesyl diphosphate = CO2 + PPi + 2-Methyl-6-solanyl-1,4-benzoquinol
